L-arginine degradation II (AST pathway)

Organisms with evidence: Escherichia coli str. K-12 substr. MG1655, Pseudomonas aeruginosa
Source: MetaCyc

Identifier: AST-PWY
Synonyms: L-arginine succinyltransferase pathway; AST pathway; ammonia-producing L-arginine catabolic pathway; L-arginine catabolism
Pathway class: L-arginine Degradation
Expected taxonomic range: Pseudomonadota

Steps:
1. L-arginine + succinyl-CoA => H+ + N2-succinyl-L-arginine + coenzyme A (EC 2.3.1.109; ARGININE-N-SUCCINYLTRANSFERASE-RXN)
   enzyme: arginine N-succinyltransferase [Escherichia coli], encoded by astA (b1747); located in cytosol
   enzyme: arginine succinyltransferase [Pseudomonas aeruginosa], encoded by aruF (PA0896) + aruG (PA0897); inhibited by cadaverine, D-arginine (competitive), putrescine, D-ornithine, agmatine
2. 2 H+ + N2-succinyl-L-arginine + 2 H2O => 2 ammonium + N2-succinyl-L-ornithine + CO2 (EC 3.5.3.23; SUCCARGDIHYDRO-RXN)
   enzyme: N-succinylarginine dihydrolase [Escherichia coli], encoded by astB (b1745); located in cytosol
3. N2-succinyl-L-ornithine + 2-oxoglutarate <=> L-glutamate + N2-succinyl-L-glutamate 5-semialdehyde (EC 2.6.1.81; SUCCORNTRANSAM-RXN)
   enzyme: succinylornithine transaminase [Pseudomonas aeruginosa], encoded by aruC (PA0895)
   enzyme: succinylornithine transaminase [Escherichia coli], encoded by astC (b1748); cofactors: pyridoxal 5'-phosphate; located in cytosol
4. N2-succinyl-L-glutamate 5-semialdehyde + NAD+ + H2O => N2-succinylglutamate + NADH + 2 H+ (EC 1.2.1.71; SUCCGLUALDDEHYD-RXN)
   enzyme: succinylglutamate semialdehyde dehydrogenase [Escherichia coli], encoded by astD (b1746); located in cytosol
5. N2-succinylglutamate + H2O => L-glutamate + succinate (EC 3.5.1.96; SUCCGLUDESUCC-RXN)
   enzyme: succinylglutamate desuccinylase [Escherichia coli], encoded by astE (b1744); located in cytosol

Genes (8): astA, aruF, aruG, astB, aruC, astC, astD, astE
